MNXR161607: Phospholipid: diacylglycerol acyltransferase (14:0/20:5(5Z,8Z,11Z,14Z,17Z)/20:4(5Z,8Z,11Z,14Z))

Reaction: 1,2-Diacyl-sn-glycerol(14:0/20:5(5Z,8Z,11Z,14Z,17Z)) (MNXM1091508) + Phosphatidylethanolamine(18:2(9Z,12Z)/20:4(5Z,8Z,11Z,14Z)) (MNXM1093895) = 1-18:2(9Z,12Z)-2-lysophosphatidylethanolamine (MNXM1091656) + Triacylglycerol (14:0/20:5(5Z,8Z,11Z,14Z,17Z)/20:4(5Z,8Z,11Z,14Z)) (MNXM1094168)
Not balanced or not checked.
Compounds:
- 1,2-Diacyl-sn-glycerol(14:0/20:5(5Z,8Z,11Z,14Z,17Z)) (MNXM1091508; biggM:12dgr140205n3)
- Phosphatidylethanolamine(18:2(9Z,12Z)/20:4(5Z,8Z,11Z,14Z)) (MNXM1093895; biggM:pe182n6204n6)
- 1-18:2(9Z,12Z)-2-lysophosphatidylethanolamine (MNXM1091656; biggM:1agpe182)
- Triacylglycerol (14:0/20:5(5Z,8Z,11Z,14Z,17Z)/20:4(5Z,8Z,11Z,14Z)) (MNXM1094168; biggM:tag140205n3204n6)

The same reaction in each source database:
- BiGG PLDAGAT_MYRS_EPA_ARA_PE_13_c (Phospholipid: diacylglycerol acyltransferase (14:0/20:5(5Z,8Z,11Z,14Z,17Z)/20:4(5Z,8Z,11Z,14Z))): 1-18:2(9Z,12Z)-2-lysophosphatidylethanolamine + Triacylglycerol (14:0/20:5(5Z,8Z,11Z,14Z,17Z)/20:4(5Z,8Z,11Z,14Z)) = 1,2-Diacyl-sn-glycerol(14:0/20:5(5Z,8Z,11Z,14Z,17Z)) + Phosphatidylethanolamine(18:2(9Z,12Z)/20:4(5Z,8Z,11Z,14Z))
